cholestane-3,5,6-triol
Rattus norvegicus, Comparative Toxicogenomics Database, MeSH C000474

Cholestane-3,5,6-triol results in increased expression of mRNA:
- Bcl2, Gpx1, Myc, Txnrd1 (PMID 16039982)

Cholestane-3,5,6-triol results in decreased activity of protein:
- Cat (PMID 9306888)

Interactions in context:
- Sodium Selenite inhibits the reaction [cholestane-3,5,6-triol results in increased expression of BCL2 mRNA] (PMID 16039982)
- alpha-Tocopherol inhibits the reaction [cholestane-3,5,6-triol results in decreased activity of CAT protein] (PMID 9306888)
- beta Carotene inhibits the reaction [cholestane-3,5,6-triol results in decreased activity of CAT protein] (PMID 9306888)
- Butylated Hydroxytoluene inhibits the reaction [cholestane-3,5,6-triol results in decreased activity of CAT protein] (PMID 9306888)
- Sodium Selenite inhibits the reaction [cholestane-3,5,6-triol results in increased expression of GPX1 mRNA] (PMID 16039982)
- Sodium Selenite inhibits the reaction [cholestane-3,5,6-triol results in increased expression of MYC mRNA] (PMID 16039982)
- Sodium Selenite inhibits the reaction [cholestane-3,5,6-triol results in increased expression of TXNRD1 mRNA] (PMID 16039982)

Effects on cell and tissue processes:
- cholestane-3,5,6-triol results in increased apoptotic process, in PC12 Cells (PMID 25845326)
- cholestane-3,5,6-triol results in increased reactive oxygen species biosynthetic process, in PC12 Cells (PMID 25845326)
